EC 1.1.1.90: aryl-alcohol dehydrogenase (BRENDA) (part 2 of 2)

Matsuzaki, F.; Shimizu, M.; Wariishi, H. Proteomic and metabolomic analyses of the white-rot fungus Phanerochaete chrysosporium exposed to exogenous benzoic acid (2008), J. Proteome Res., 7, 2342-2350.
Organisms: Phanerodontia chrysosporium
Protein: ATCC 34541
Natural substrates and products: benzyl alcohol + NAD(P)+ -> benzaldehyde + NAD(P)H + H+
Cofactors: NAD(P)+
Function: metabolism (the enzyme is involved in the metabolism of benzoic acid, proteomic analysis, overview)
Source tissue: mycelium
Names used: AADH; arylalcohol dehydrogenase

Uthoff, S.; Steinbuechel, A. Purification and characterization of an NAD+-dependent XylB-like aryl alcohol dehydrogenase identified in Acinetobacter baylyi ADP1 (2012), Appl. Environ. Microbiol., 78, 8743-8752.
Organisms: Acinetobacter baylyi
Substrates and products: anisaldehyde + NADH + H+ <=> anisic alcohol + NAD+ (relative activity: 72.2%); benzaldehyde + NADH + H+ <=> benzyl alcohol + NAD+ (relative activity: 100%); cinnamaldehyde + NADH + H+ <=> cinnamic alcohol + NAD+ (relative activity: 58.7%); cis-11-hexadecenal + NADH + H+ <=> cis-11-hexadecenol + NAD+ (relative activity: 4.9%); citral + NADH + H+ <=> citryl alcohol + NAD+ (relative activity: 7.8%); citronellal + NADH + H+ <=> citronellol + NAD+ (relative activity: 21.8%); coniferyl alcohol + NAD+ <=> coniferyl aldehyde + NADH + H+ (relative activity: 96%); decanal + NADH + H+ <=> decanol + NAD+ (relative activity: 19.7%); dodecanal + NADH + H+ <=> dodecanol + NAD+ (relative activity: 8.9%); geranial + NADH + H+ <=> geraniol + NAD+; glutaraldehyde + NADH + H+ <=> ? + NAD+ (relative activity: 0.6%); glyoxal + NADH + H+ <=> ? + NAD+ (relative activity: 0.7%); hexanal + NADH + H+ <=> hexanol + NAD+ (relative activity: 6.4%); octanal + NADH + H+ <=> octanol + NAD+ (relative activity: 36.5%); salicyl aldehyde + NADH + H+ <=> salicyl alcohol + NAD+ (relative activity: 9%); vanillin + NADH + H+ <=> vanillin alcohol + NAD+ (relative activity: 4%)
Metals and ions: Ag+ (0.01 mM, residual activity: 0.2%); Cu2+ (0.1 mM, residual activity: 1.3%); Fe2+ (1 mM, residual activity: 21.7%); Hg+ (0.001 mM, residual activity: 0.1%); Mg2+ (1 mM, activity enhanced to 128%); Mn2+ (1 mM, activity enhanced to 128%); Zn2+ (1 mM, residual activity: 1.2%)
Inhibitors (-): 1,10-phenanthroline (weak inhibition); N-ethylmaleimide
KM: 0.017 mM for NADH (pH 7.4, 30°C); 0.28 mM for benzaldehyde (pH 7.4, 30°C)
kcat: 8920 s-1 for NADH (pH 7.4, 30°C); 12940 s-1 for benzaldehyde (pH 7.4, 30°C)
kcat/KM: 46700 mM-1 s-1 for benzaldehyde (pH 7.4, 30°C); 528000 mM-1 s-1 for NADH (pH 7.4, 30°C)
Function: malfunction (disruption mutant shows similar growth compared to wild-type)
Subunits: dimer (2 * 39500, gel filtration)
Molecular weight: 39500 Da (SDS-PAGE); 72600 Da (gel filtration)
pH optimum: 6.5
Temperature optimum: 40 °C
Thermal stability: 15 °C (enzyme reaches 52% of its maximum activity at 15°C); 70 °C (enzyme loses 94% of its activity after 2 min of incubation at 70°C)
Cloning: expressed in Escherichia coli as a His-tagged fusion protein
Purification: ion-exchange chromatography, hydrophobic interaction chromatography, ultrafiltration, affinity chromatography
Names used: ADP1

Nishimura, M.; Kohno, K.; Nishimura, Y.; Inagaki, M.; Davies, J. Characterization of two isozymes of coniferyl alcohol dehydrogenase from Streptomyces sp. NL15-2K (2011), Biosci. Biotechnol. Biochem., 75, 1770-1777.
Organisms: Streptomyces sp.
Protein: M5AJW4
Substrates and products: cinnamic aldehyde + NADH + H+ <=> cinnamyl alcohol + NAD+; cinnamyl alcohol + NAD+ <=> cinnamic aldehyde + NADH + H+; coniferyl alcohol + NAD+ <=> coniferyl aldehyde + NADH + H+; coniferyl aldehyde + NADH + H+ <=> coniferyl alcohol + NAD+
Cofactors: no cofactor: NADPH; NAD+; NADH
Inhibitors (-): Fe3+ (1 mM, 30% residual activity); iodoacetic acid (1 mM, 57% residual activity); N-bromosuccinimide (1 mM, 3% residual activity); Zn2+ (1 mM, 9% residual activity)
KM: 0.13 mM for coniferyl alcohol (pH 8.0, 30°C); 0.4 mM for NAD+ (pH 8.0, 30°C); 1.7 mM for cinnamyl alcohol (pH 8.0, 30°C); 5.1 mM for coniferyl aldehyde (pH 8.0, 30°C)
kcat: 53.7 s-1 for NAD+ (pH 8.0, 30°C); 69.7 s-1 for coniferyl alcohol (pH 8.0, 30°C); 116 s-1 for cinnamyl alcohol (pH 8.0, 30°C); 354 s-1 for coniferyl aldehyde (pH 8.0, 30°C)
kcat/KM: 68.3 mM-1 s-1 for cinnamyl alcohol (pH 8.0, 30°C); 69.3 mM-1 s-1 for coniferyl aldehyde (pH 8.0, 30°C); 134 mM-1 s-1 for NAD+ (pH 8.0, 30°C); 536 mM-1 s-1 for coniferyl alcohol (pH 8.0, 30°C)
Subunits: tetramer (4 * 37598, MALDI-TOF)
Molecular weight: 37598 Da (4 * 37598, MALDI-TOF); 151000 Da (gel filtration)
pH optimum: 8.5
Temperature optimum: 40 °C
pH stability: 5-9.5 (75 h, more than 80% of initial activity)
Thermal stability: 50 °C (pH 7.0, stable up to)
Names used: CADH II

Ying, X.; Wang, Y.; Xiong, B.; Wu, T.; Xie, L.; Yu, M.; Wang, Z. Characterization of an allylic/benzyl alcohol dehydrogenase from Yokenella sp. strain WZY002, an organism potentially useful for the synthesis of alpha,beta-unsaturated alcohols from allylic aldehydes and ketones (2014), Appl. Environ. Microbiol., 80, 2399-2409.
Organisms: Yokenella sp. WZY002
Protein: W6CX26
Substrates and products: benzaldehyde + NADPH + H+ <=> benzyl alcohol + NADP+ (highest reductive activity with benzaldehyde); benzyl alcohol + NADP+ <=> benzaldehyde + NADPH + H+; crotonaldehyde + NADPH + H+ <=> crotonyl alcohol + NADP+; crotonyl alcohol + NADP+ <=> crotonaldehyde + NADPH + H+ (highest oxidative activity with crotyl alcohol); no activity with NADH or NAD+
Cofactors: NADP+; NADPH
Metals and ions: Zn2+ (dependent on)
Inhibitors (-): Ag+; Cu2+; Zn2+
Subunits: x * 36411, calculated from amino acid sequence
Molecular weight: 36411 Da
pH optimum: 6.5 (for crotonaldehyde reduction); 8 (for crotonyl alcohol oxidation)
Temperature optimum: 55 °C (for crotonyl alcohol oxidation); 65 °C (for crotonaldehyde reduction)
Thermal stability: 55 °C (the enzyme shows moderate thermostability with a half-life of 6.2 h at 55°C)
Organic solvents: DMSO (the enzyme retains 87.5% of the initial activity after 24 h of incubation with 20% (v/v) dimethyl sulfoxide)
Cloning: expressed in Escherichia coli BL21(DE3) cells
Names used: ADH

Nishimura, M. Molecular cloning and expression of the Streptomyces coniferyl alcohol dehydrogenase gene in Escherichia coli (2013), Protein Expr. Purif., 89, 109-115.
Organisms: Streptomyces sp.
Protein: M5AJW4
Natural substrates and products: coniferyl alcohol + NAD+ -> coniferyl aldehyde + NADH + H+ (CADH requires NAD as a cofactor)
Cofactors: NAD+
Metals and ions: Zn2+ (required)
KM: 0.13 mM for coniferyl alcohol (native enzyme, pH 8.5, 30°C); 0.28 mM for coniferyl alcohol (recombinant enzyme, pH 8.5, 30°C)
kcat: 25.8 s-1 for coniferyl alcohol (recombinant enzyme, pH 8.5, 30°C); 69.7 s-1 for coniferyl alcohol (native enzyme, pH 8.5, 30°C)
kcat/KM: 93.3 mM-1 s-1 for coniferyl alcohol (recombinant enzyme, pH 8.5, 30°C); 536 mM-1 s-1 for coniferyl alcohol (native enzyme, pH 8.5, 30°C)
Specific activity: 10.7 µmol/min/mg (puriifed recombinant enzyme, pH 8.5, 30°C)
Function: evolution (the enzyme belongs to the medium-chain zinc-dependent alcohol dehydrogenases); physiological function (the enzyme is a medium-chain zinc-dependent alcohol dehydrogenase)
Subunits: homotetramer (4* 39000, recombinant and native enzyme, SDS-PAGE, 4* 37845, sequence calculation)
Molecular weight: 150000 Da (recombinant enzyme, gel filtration)
pH optimum: 8.5 (assay at)
Temperature optimum: 30 °C (assay at)
Cloning: DNA and amino acid sequence determination and analysis, sequence comparisons, functional recombinant enzyme overexpression in Escherichia coli strain BL21(DE3), optimization of conditions and method for soluble CADH expression, expression of active CADH under optimized conditions is approximately 4fold higher than in the absence of heat shock, solution of inclusion body formation by heat-shock treatment of recombinant Escherichia coli carrying the Streptomyces CADH gene
Purification: recombinant enzyme about 40fold from Escherichia coli strain BL21(DE3) by ammonium sulfate fractionation, dialysis, hydrophobic interaction chromatography, again dialysis, and anion exchange chromatography
Names used: CADH; coniferyl alcohol dehydrogenase